scutellarin
Rattus norvegicus, Comparative Toxicogenomics Database, MeSH C484876

Scutellarin results in decreased expression of protein:
- Fgf2, Nos2, Vegfa (PMID 16297343)

Scutellarin results in increased expression of protein:
- Nos3 (PMID 16297343)

Interactions in context:
- scutellarin inhibits the reaction [metanil yellow results in decreased activity of ACHE protein] (PMID 34419739)
- scutellarin inhibits the reaction [APP protein binds to APP protein] (PMID 17323972)
- scutellarin inhibits the reaction [cobaltous chloride results in decreased expression of BCL2L1 mRNA] (PMID 18442013)
- scutellarin inhibits the reaction [metanil yellow results in decreased expression of CALB1 protein] (PMID 34419739)
- scutellarin inhibits the reaction [Streptozocin results in increased expression of CASP1 mRNA] (PMID 37081038)
- scutellarin inhibits the reaction [cobaltous chloride results in increased activity of CASP3 protein] (PMID 18442013)
- scutellarin inhibits the reaction [metanil yellow results in increased cleavage of CASP3 protein] (PMID 34419739)
- scutellarin inhibits the reaction [metanil yellow results in increased expression of GFAP protein] (PMID 34419739)
- scutellarin inhibits the reaction [metanil yellow results in decreased expression of GPX1 protein] (PMID 34419739)
- scutellarin inhibits the reaction [Streptozocin results in increased expression of GSDMD protein] (PMID 37081038)
- scutellarin inhibits the reaction [Streptozocin results in increased expression of IL18 protein] (PMID 37081038)
- scutellarin inhibits the reaction [metanil yellow results in increased expression of IL1B protein] (PMID 34419739)
- scutellarin inhibits the reaction [Streptozocin results in increased expression of NLRP3 protein] (PMID 37081038)
- scutellarin inhibits the reaction [metanil yellow results in decreased expression of SOD1 protein] (PMID 34419739)
- scutellarin inhibits the reaction [metanil yellow results in decreased expression of SYP protein] (PMID 34419739)
- scutellarin inhibits the reaction [metanil yellow results in increased expression of TNF protein] (PMID 34419739)

Effects on cell and tissue processes:
- scutellarin inhibits the reaction [metanil yellow results in increased cerebellar Purkinje cell layer structural organization], in Brain, Cerebellum, Purkinje Cells (PMID 34419739)
- scutellarin inhibits the reaction [metanil yellow results in increased positive regulation of lipid catabolic process], in Brain, Cerebellum (PMID 34419739)
- scutellarin affects the reaction [Streptozocin affects retina homeostasis], in Retina (PMID 37081038)
